TAAR1-mediated signaling via G-alpha-i (inhibitory), inhibiting adenylate cyclase) following activation by trimethylamine (Human).
GO-CAM causal activity model. Organism: Homo sapiens.

Activities in causal order:
1. trace-amine receptor activity, enabled by TAAR1 [direct assay: PMID 37935376, PMID 37963465]
   input: GNAI1 [PMID 37935376, PMID 37963465]
   occurs in: endomembrane system [PMID 11723224]
   part of: adenylate cyclase-inhibiting G protein-coupled receptor signaling pathway [PMID 37935376, PMID 37963465]
   small-molecule activator (+): trimethylammonium
   directly positively regulates (+) step 2 (GNAI1 G protein activity) [direct assay: PMID 37963465]

2. G protein activity, enabled by GNAI1 [direct assay: PMID 33762731]
   occurs in: cytoplasmic side of plasma membrane [PMID 17635935]
   part of: adenylate cyclase-inhibiting G protein-coupled receptor signaling pathway [PMID 34239069]
   directly negatively regulates (-) step 3 (ADCY6 adenylate cyclase activity) [sequence similarity: GO_REF:0000024]

3. adenylate cyclase activity, enabled by ADCY6 [direct assay: PMID 17916776, PMID 23842570]
   output: 3',5'-cyclic AMP [PMID 17916776, PMID 23842570]
   part of: adenylate cyclase-inhibiting G protein-coupled receptor signaling pathway [GO_REF:0000024]

Gene products: ADCY6, GNAI1, TAAR1